Reaction: CMP (MNXM1103302) + 2 H(+) (MNXM1) + phosphatidylcholine(1+) (MNXM726687) = CDP-diacylglycerol (MNXM1104246) + choline (MNXM90)
Mass and charge balanced.
Compounds:
- CMP (MNXM1103302; chebi:60377), C9H12N3O8P, charge -2, SMILES NC1=NC(=O)N([C@@H]2O[C@H](COP(=O)([O-])[O-])[C@@H](O)[C@H]2O)C=C1
- H(+) (MNXM1; mnx:PROTON), H, charge 1, SMILES [H+]
- phosphatidylcholine(1+) (MNXM726687; chebi:49183), C10H19NO8P*2, charge 1, SMILES [*]C(=O)OCC(COP(=O)(O)OCC[N+](C)(C)C)OC([*])=O
- CDP-diacylglycerol (MNXM1104246; keggC:C00269), C14H19N3O15P2*2, charge 0, SMILES [*]C(=O)OC[C@H](COP(=O)(O)OP(=O)(O)OC[C@H]1O[C@@H](N2C=CC(N)=NC2=O)[C@H](O)[C@@H]1O)OC([*])=O
- choline (MNXM90; chebi:15354), C5H14NO, charge 1, SMILES C[N+](C)(C)CCO

The same reaction in each source database:
- KEGG: CDP-diacylglycerol + Choline <=> CMP + Phosphatidylcholine

Names: CDP-diacylglycerol:choline O-phosphatidyltransferase; phosphatidylcholine synthase
EC numbers: 2.7.8.24 (phosphatidylcholine synthase)
Source identifiers: KEGG R05794
MetaNetX MNXR149341
